Organism: Hydrogenovibrio crunogenus (strain DSM 25203 / XCL-2) (Thiomicrospira crunogena)

Member: 4-hydroxybenzoate octaprenyltransferase, gene ubiA (Tcr_2161), UniProt Q31DM4, EC 2.5.1.39
  all-trans-octaprenyl diphosphate + 4-hydroxybenzoate = 4-hydroxy-3-(all-trans-octaprenyl)benzoate + diphosphate [RHEA:27782]
  Cofactors: Mg(2+)
  Location: Cell inner membrane; Multi-pass membrane protein
  Evidence for the pathway: by sequence model
Member: Probable chorismate pyruvate-lyase, gene ubiC (Tcr_2154), UniProt Q31DN1, EC 4.1.3.40
  chorismate = 4-hydroxybenzoate + pyruvate [RHEA:16505]
  Location: Cytoplasm
  Function: Removes the pyruvyl group from chorismate, with concomitant aromatization of the ring, to provide 4-hydroxybenzoate (4HB) for the ubiquinone pathway.
  Evidence for the pathway: by sequence model
Member: Ubiquinone/menaquinone biosynthesis C-methyltransferase UbiE, gene ubiE (Tcr_0402), UniProt Q31IM5, EC 2.1.1.163, 2.1.1.201
  a 2-demethylmenaquinol + S-adenosyl-L-methionine = a menaquinol + S-adenosyl-L-homocysteine + H(+) [RHEA:42640]
  a 2-methoxy-6-(all-trans-polyprenyl)benzene-1,4-diol + S-adenosyl-L-methionine = a 5-methoxy-2-methyl-3-(all-trans-polyprenyl)benzene-1,4-diol + S-adenosyl-L-homocysteine + H(+) [RHEA:28286]
  Function: Methyltransferase required for the conversion of demethylmenaquinol (DMKH2) to menaquinol (MKH2) and the conversion of 2-polyprenyl-6-methoxy-1,4-benzoquinol (DDMQH2) to 2-polyprenyl-3-methyl-6-methoxy-1,4-benzoquinol (DMQH2).
  Evidence for the pathway: by sequence model
Member: Ubiquinone biosynthesis O-methyltransferase, gene ubiG (Tcr_1190), UniProt Q31GD8, EC 2.1.1.222, 2.1.1.64
  a 3-demethylubiquinol + S-adenosyl-L-methionine = a ubiquinol + S-adenosyl-L-homocysteine + H(+) [RHEA:44380]
  a 3-(all-trans-polyprenyl)benzene-1,2-diol + S-adenosyl-L-methionine = a 2-methoxy-6-(all-trans-polyprenyl)phenol + S-adenosyl-L-homocysteine + H(+) [RHEA:31411]
  Function: O-methyltransferase that catalyzes the 2 O-methylation steps in the ubiquinone biosynthetic pathway.
  Evidence for the pathway: by sequence model

Pathway: ubiquinone biosynthesis (cofactor biosynthesis) in Hydrogenovibrio crunogenus (strain DSM 25203 / XCL-2) (Thiomicrospira crunogena).
